Glycerophospholipid metabolism in Hydrogenovibrio crunogenus (strain DSM 25203 / XCL-2) (Thiomicrospira crunogena)

Class: Membrane lipid metabolism

Member: Glycerol-3-phosphate dehydrogenase [NAD(P)+], gene gpsA (Tcr_1952), UniProt Q31E81, EC 1.1.1.94
  dihydroxyacetone phosphate + NADH + H(+) => sn-glycerol 3-phosphate + NAD(+) [RHEA:11092]
  dihydroxyacetone phosphate + NADPH + H(+) => sn-glycerol 3-phosphate + NADP(+) [RHEA:11096]
  Location: Cytoplasm
  Function: Catalyzes the reduction of the glycolytic intermediate dihydroxyacetone phosphate (DHAP) to sn-glycerol 3-phosphate (G3P), the key precursor for phospholipid synthesis.
  Evidence for the pathway: by sequence model
